# class B basic helix-loop-helix protein 3
KEGG ortholog K03730
Symbol: BHLHB3, DEC2

[Pathways]
* Circadian rhythm (map04710)

[Diseases]
* Familial natural short sleep (H02849)

[Functional classification]
* KEGG Orthology (KO) > Brite Hierarchies > Protein families: genetic information processing > Transcription factors
* Transcription factors > Eukaryotic type > Basic helix-loop-helix (bHLH) > Hairy, Hairy/E(SPL)

[Genes in model organisms]
* Homo sapiens (human): BHLHE41
* Mus musculus (house mouse): Bhlhe41
* Rattus norvegicus (rat): Bhlhe41
* Danio rerio (zebrafish): bhlhe41

[References]
* Honma S et al. Dec1 and Dec2 are regulators of the mammalian molecular clock. Nature 419:841-4 (2002) doi:10.1038/nature01123
